EC 3.4.24.19: procollagen C-endopeptidase (BRENDA) (part 3 of 3)
Reaction: cleavage of the C-terminal propeptide at Ala-/-Asp in type I and II procollagens and at Arg-/-Asp in type III

KM:
- kinetic constants using Lineweaver-Burk plots and Michaelis-Menten equation; Homo sapiens [Moschcovich 2016]
- 0.00009 mM for Procollagen type I (pH and temperature not specified in the publication, recombinant enzyme, in presence of PCPE-1 CUB1/CUB2 domains); Homo sapiens [Moschcovich 2016]
- 0.000096 mM for Procollagen type I; Gallus gallus [Hojima 1985]
- 0.0001 mM for Procollagen type I (pH and temperature not specified in the publication, recombinant enzyme, in presence of PCPE-1); Homo sapiens [Moschcovich 2016]
- 0.00019 mM for Procollagen type I (pH and temperature not specified in the publication, recombinant enzyme, in presence of PCPE-1 NTR domain); Homo sapiens [Moschcovich 2016]
- 0.00039 mM for Procollagen type I (pH and temperature not specified in the publication, recombinant enzyme); Homo sapiens [Moschcovich 2016]

kcat:
- 0.0056-0.0083 s-1 for Procollagen type I; Homo sapiens [Moali 2005]
- 0.013 s-1 for Procollagen type I (pH and temperature not specified in the publication, recombinant enzyme, in presence of PCPE-1 NTR domain); Homo sapiens [Moschcovich 2016]
- 0.016 s-1 for Procollagen type I (pH and temperature not specified in the publication, recombinant enzyme); Homo sapiens [Moschcovich 2016]
- 0.053 s-1 for Procollagen type I (pH and temperature not specified in the publication, recombinant enzyme, in presence of PCPE-1 CUB1/CUB2 domains); Homo sapiens [Moschcovich 2016]
- 0.059 s-1 for Procollagen type I (pH and temperature not specified in the publication, recombinant enzyme, in presence of PCPE-1); Homo sapiens [Moschcovich 2016]

kcat/KM:
- 41.03 mM-1 s-1 for Procollagen type I (pH and temperature not specified in the publication, recombinant enzyme); Homo sapiens [Moschcovich 2016]
- 588.9 mM-1 s-1 for Procollagen type I (pH and temperature not specified in the publication, recombinant enzyme, in presence of PCPE-1 CUB1/CUB2 domains); Homo sapiens [Moschcovich 2016]
- 590 mM-1 s-1 for Procollagen type I (pH and temperature not specified in the publication, recombinant enzyme, in presence of PCPE-1); Homo sapiens [Moschcovich 2016]
- 68.42 mM-1 s-1 for Procollagen type I (pH and temperature not specified in the publication, recombinant enzyme, in presence of PCPE-1 NTR domain); Homo sapiens [Moschcovich 2016]

Function:
- the hydrogen bonding residue of the enzyme is Glu219, comparative three-dimensional structure homology modeling (template crystal structure PDB ID 3EDH) and docking study, and potential binding site, detailed overview; Mus musculus [Chaudhuri 2018]
- the hydrogen bonding residues of the enzyme are Glu232, Ser294, and Tyr290, comparative three-dimensional structure homology modeling (template crystal structure PDB ID 3EDH) and docking study, and potential binding site, detailed overview; Drosophila melanogaster [Chaudhuri 2018]
- the hydrogen bonding residues of the enzyme are Ser163, Tyr235, and Arg265, comparative three-dimensional structure homology modeling and docking study, and potential binding site, detailed overview; Xenopus laevis [Chaudhuri 2018]
- evolution (the enzyme belongs to the astacin family); Homo sapiens [Turtle 2012]
- evolution (the enzyme encoded by bmp1 belongs to the BTP cluster of the astacin enzyme family. Structure-activity relationship of astacin metalloproteases, EDTA is used to dock into the active site cleft of the astacins to know the interaction network and to identify the important residues for binding, comparative three-dimensional structure homology modeling (template crystal structure PDB ID 3EDH) and docking study, and potential binding site, detailed overview); Xenopus laevis [Chaudhuri 2018]
- evolution (the enzyme encoded by bmp1 belongs to the BTP cluster of the astacin enzyme family. Structure-activity relationship of astacin metalloproteases, EDTA is used to dock into the active site cleft of the astacins to know the interaction network and to identify the important residues for binding, comparative three-dimensional structure homology modeling and docking study, and potential binding site, detailed overview); Mus musculus [Chaudhuri 2018]
- evolution (the enzyme encoded by tld belongs to the BTP cluster of the astacin enzyme family. Structure-activity relationship of astacin metalloproteases, EDTA is used to dock into the active site cleft of the astacins to know the interaction network and to identify the important residues for binding, comparative three-dimensional structure homology modeling and docking study, and potential binding site, detailed overview); Drosophila melanogaster [Chaudhuri 2018]
- malfunction (Inhibition of the enzyme is expected to disrupt fibril formation and stability, preventing the excess collagen deposition associated with fibrosis); Homo sapiens [Turtle 2012]
- malfunction (angiogenesis is inhibited by blocking the activity of procollagen C-endopeptidase); Homo sapiens [Lesiak 2009]
- metabolism (the N-propeptides are removed first, most probably in the Golgi or in the ERGIC (ER-Golgi intermediate compartment). In contrast, the C-propeptides are cleaved in a post-Golgi compartment); Gallus gallus, Mus musculus [Canty-Laird 2012]
- metabolism (the N-propeptides are removed first, most probably in the Golgi or in the ERGIC (ERGolgi intermediate compartment). In contrast, the C-propeptides are cleaved in a post-Golgi compartment); Rattus norvegicus [Canty-Laird 2012]
- physiological function (BMP-1 is one of two key enzymes crucial for conversion of fibrillar procollagens to self-assembling collagen monomers which plays a crucial role in the formation of new blood vessels, maintenance of their growth, and in the formation of skeletal components during tissue development); Homo sapiens [Lesiak 2009]
- physiological function (BMP1, in addition to catalyzing procollagen processing, removes the apoA-I six-amino acid propeptide. BMP1-PCPE2 processing of the apoA-I propeptide might stimulate nHDL assembly. PCPE2 enhances the BMP1-mediated cleavage of propeptides from procollagen. PCPE2 confers atheroprotection to apoA-I by enhancing BMP1-mediated catalytic cleavage, converting pro-apoA-I to mature apoA-I, and stimulating ABCA1-mediated cholesterol flux, but pro-apoA-I processing is not altered in the case of PCPE2 deficiency); Mus musculus [Pollard 2015]
- physiological function (bone morphogenic protein 1 is a multisubstrate enzyme essential to the formation of extracellular matrix, via direct interaction with its substrate procollagen); Homo sapiens [Mesilaty-Gross 2009]
- physiological function (the C-terminal processing of procollagen type I by bone morphogenetic protein 1, BMP-1, the major procollagen C-proteinase, is a reaction stimulated by the connective tissue glycoprotein procollagen C-proteinase enhancer 1 (PCPE-1), kinetic constants); Homo sapiens [Moschcovich 2016]
- physiological function (types I-III collagens are initially excreted as pro-collagen peptides which contain solubilizing N and C terminal sequences. The enzyme cleaves both pro-collagen and non-collagen substrates involved in forming functional collagen fibrils. Cleavage of the globular C-terminal sequence is necessary to convert soluble pro-collagens into fully formed, insoluble, collagen fibrils. In addition, PCP processes prolysyl oxidase to its active form, which catalyzes the crosslinking of collagens, contributing to the structural stability of collagen fibrils); Homo sapiens [Turtle 2012]

Localisation:
- cytoplasm; Strongylocentrotus purpuratus [Kessler 2004]
- extracellular; Mus musculus, Xenopus laevis, Drosophila melanogaster [Chaudhuri 2018, Pollard 2015]
- extracellular matrix; Mus musculus [Pollard 2015]
- trans-Golgi network (brefeldin A treatment of tendon explant cultures shows that that C-proteinase activity is restricted to the trans-Golgi network in embryonic chick tendon fibroblasts. In late embryonic tendon, C-proteinase activity is detected in trans-Golgi network and pre-trans-Golgi network compartments); Gallus gallus [Canty-Laird 2012]
- trans-Golgi network (postnatal rat tail and postnatal mouse tail tendon, C-proteinase activity is detected in trans-Golgi network and pre-trans-Golgi network compartments); Mus musculus, Rattus norvegicus [Canty-Laird 2012]

Source tissue:
- in developing membranous and endochondral bones, in sections of murine hind limp and femoral growth plate; Mus musculus [Kessler 2004]
- metaphysis; Homo sapiens, Rattus norvegicus [Kessler 2004]
- adenocarcinoma cell (gastric epithelial adenocarcinoma stimulated with Helicobacter pylori); Homo sapiens [Kessler 2004]
- articular cartilage; Homo sapiens, Rattus norvegicus [Kessler 2004]
- blastula; Xenopus laevis [Kessler 2004]
- blood (tumor endothelial cells of malignant colorectal tissues); Homo sapiens [Kessler 2004]
- bone; Homo sapiens [Turtle 2012]
- bone (membranous bones of chick embryos); Gallus gallus [Njieha 1982]
- brain (mTld); Homo sapiens [Kessler 2004]
- chondrocyte; Homo sapiens, Rattus norvegicus [Kessler 2004]
- connective tissue (aortic root); Mus musculus [Pollard 2015]
- culture medium (cultured tendon fibroblasts); Gallus gallus [Davidson 1979]
- culture medium (of 17-day-old embryo tendons); Gallus gallus [Hojima 1985, Kadler 1995, Leung 1979]
- culture medium (of cultured mouse fibroblasts); Mus musculus [Kessler 1989, Kadler 1995, Kessler 1986]
- dermis; Homo sapiens [Kessler 2004]
- egg; Xenopus laevis [Kessler 2004]
- embryo; Xenopus laevis [Kessler 2004]
- embryo (in both ectodermal and primary mesenchyme cells in hatched blastula stage); Strongylocentrotus purpuratus [Kessler 2004]
- embryo (initially expressed at gastrulation stages, later during dorso-ventral patterning of the neural tube in neural crest and ventrally in the caudal notochord and floor plate, and during patterning of the somites); Gallus gallus [Kessler 2004]
- embryo (throughout the mesenchyme of developing embryonic tissue); Mus musculus [Kessler 2004]
- epiphysis; Homo sapiens, Rattus norvegicus [Kessler 2004]
- fibroblast; Mus musculus, Homo sapiens [Kessler 2004]
- heart (mTld and BMP-1); Homo sapiens [Kessler 2004]
- hindlimb; Xenopus laevis [Kessler 2004]
- kidney (mTld and BMP-1); Homo sapiens [Kessler 2004]
- liver; Mus musculus [Kessler 2004]
- liver (mTld and BMP-1); Homo sapiens [Kessler 2004]
- lung (mTld and BMP-1); Homo sapiens [Kessler 2004]
- MG-63 cell; Homo sapiens [Kessler 2004]
- osteoblast; Homo sapiens, Rattus norvegicus [Kessler 2004]
- osteoclast; Homo sapiens, Rattus norvegicus [Kessler 2004]
- ovary (BMP1 is expressed in the ovary throughout early fetal stages to adulthood. Within ovine ovaries, immunohistochemical localization shows that BMP1 is present in granulosa cells at all stages of follicular development, from primordial to large antral follicles, and that the levels of BMP1 are not affected by the final follicle selection mechanism); Ovis aries [Canty-Laird 2010]
- placenta; Mus musculus [Kessler 2004]
- placenta (mTld and BMP-1); Homo sapiens [Kessler 2004]
- skeletal muscle (mTld and BMP-1); Homo sapiens [Kessler 2004]
- tail; Mus musculus, Rattus norvegicus [Canty-Laird 2012]
- tendon; Gallus gallus, Mus musculus [Hojima 1994, Kessler 1986]
- tendon (embryo); Gallus gallus [Leung 1979, Morris 1979, Davidson 1979]
- tendon (metatarsal tendons obtained from E13 chick embryos); Gallus gallus [Canty-Laird 2012]
- tendon (tail tendons are obtained from 3-week-old CD1 mice); Mus musculus, Rattus norvegicus [Canty-Laird 2012]

Variants:
- homozygous null mice lacking PCBs encoded by BMP-1 are perinatally lethal and have reduced ossification of skull bones and defects in formation of the ventral body wall, procollagen processing and collagen fibrillogenesis; Mus musculus [Kessler 2004]
- the most NH2-terminal CUB domain (CUB1) is not required for BMP1 secretion nor is the next CUB domain (CUB2) required for enzymatic activity. Secreted protease domain of BMP1, devoid of CUB or epidermal growth factor-like domains, have procollagen C-proteinase activity and activity for biosynthetic processing of biglycan, the latter with kinetics superior to those of the full-length proteins; Homo sapiens [Ge 2006]
- C63G (site-directed mutagenesis); Homo sapiens [Garrigue-Antar 2001]
- C65A (site-directed mutagenesis); Homo sapiens [Garrigue-Antar 2001]
- C66G (site-directed mutagenesis); Homo sapiens [Garrigue-Antar 2001]
- C85A (site-directed mutagenesis); Homo sapiens [Garrigue-Antar 2001]
- E483K (site-directed mutagenesis); Homo sapiens [Hartigan 2003]
- E94A (site-directed mutagenesis); Homo sapiens [Garrigue-Antar 2001]
- K176A (site-directed mutagenesis); Homo sapiens [Garrigue-Antar 2001]
- K87A (site-directed mutagenesis); Homo sapiens [Garrigue-Antar 2001]
- K87A/K176A (site-directed mutagenesis); Homo sapiens [Garrigue-Antar 2001]

Subunits:
- monomer (1 * 102000, chicken, SDS-PAGE); Gallus gallus [Hojima 1985]
- monomer (1 * 43000, chicken, SDS-PAGE); Gallus gallus [Davidson 1979]
- monomer (1 * 80000, mouse, SDS-PAGE); Mus musculus [Kessler 1989]

Molecular weight:
- 100000 Da (SDS-PAGE, mature N-gycosylated enzyme); Gallus gallus [Kessler 2004]
- 102000 Da (1 * 102000, chicken, SDS-PAGE); Gallus gallus [Hojima 1985]
- 10700 Da (immunoblotting, XBMP1-B in adults); Xenopus laevis [Kessler 2004]
- 110200 Da (XBMP1-A); Xenopus laevis [Kessler 2004]
- 111600 Da (mTld); Mus musculus [Kessler 2004]
- 125000 Da (mouse, gel filtration); Mus musculus [Kessler 1986]
- 20800 Da (SDS-PAGE, purified CUB3-EGF2 PCP construct); Homo sapiens [Hintze 2006]
- 43000 Da (gel filtration); Gallus gallus [Davidson 1979]
- 63000 Da (XBMP1-A in unfertilized eggs); Xenopus laevis [Kessler 2004]
- 71890 Da (calculated); Strongylocentrotus purpuratus [Kessler 2004]
- 80000 Da (1 * 80000, mouse, SDS-PAGE); Mus musculus [Kessler 1989]
- 80000 Da (SDS-PAGE, mature N-gycosylated enzyme); Mus musculus [Kessler 2004]
- 80000 Da (gel filtration); Gallus gallus [Njieha 1982]
- 80670 Da (XBMP1-B); Xenopus laevis [Kessler 2004]
- 82900 Da (prepro-BMP1); Homo sapiens [Kessler 2004]
- 97000-110000 Da (gel filtration, PAGE); Gallus gallus [Hojima 1985]

pH optimum:
- 4.2; Gallus gallus [Davidson 1979]
- 8-8.5; Gallus gallus, Homo sapiens [Hojima 1985, Kessler 2004]
- 8.5; Mus musculus [Kessler 1986]

pH range:
- 7.5-8.5 (7.5: about 80% of activity maximum, 8-8.5: activity maximum); Gallus gallus [Hojima 1985]

Temperature optimum:
- 35 °C (assay at); Gallus gallus [Hojima 1985]

pH stability:
- 4.3 (1 h, in presence of 5 mM CaCl2, more than 80% loss of activity); Gallus gallus [Hojima 1985]
- 4.8 (1 h, in presence of 5 mM CaCl2, more than 80% loss of activity); Gallus gallus [Hojima 1985]
- 6-9 (1 h, in presence of 5 mM CaCl2, less than 20% loss of activity); Gallus gallus [Hojima 1985]

Stability:
- Ca2+ stabilizes against thermal inactivation; Gallus gallus [Hojima 1985]
- Lyophilization overnight, 50% loss of activity; Gallus gallus [Hojima 1985]

Storage:
- -70°C; Homo sapiens [Kessler 2004]
- 4°C, -20°C or -70°C in 0.3 M Tris-HCl, 1.5 M NaCl, 5 mM CaCl2, 0.02% Brij 35, 0.01% NaN3, pH 7.5, less than 25% loss of activity after 2 months; Gallus gallus [Hojima 1985]

Cloning:
- expressed in baculovirus-infected Sf21 insect cells, HT-180 cells, 293-EBNA cells or COS-7 cells; Homo sapiens [Kessler 2004]
- expression in 293-EBNA cells; Homo sapiens [Moali 2005]
- expression in Escherichia coli BL21 (DE3); Homo sapiens [Hintze 2006]
- gene dtld, sequence comparisons; Drosophila melanogaster [Chaudhuri 2018]
- gene mbmp1, sequence comparisons; Mus musculus [Chaudhuri 2018]
- gene Xebmp1, sequence comparisons; Xenopus laevis [Chaudhuri 2018]
- recombinant bone morphogenetic protein-1 produced by a baculovirus system; Mus musculus [Kessler 1971]
- recombinant enzyme expression in insect cells using the baculovirus transfection system; Homo sapiens [Moschcovich 2016]
- recombinant wild-type and mutant BMP-1 expressed in COS-7 cells; Homo sapiens [Garrigue-Antar 2001]
- recombinantly expressed; Homo sapiens [Vadon-Le Goff 2011]

Purification:
- by anti-Flag affinity column; Homo sapiens [Kessler 2004]
- by Ni-NTA affinity chromatography; Homo sapiens [Hintze 2006]
- partial; Gallus gallus [Njieha 1982]
- to homogeneity by affinity chromatography; Homo sapiens [Moali 2005]

Application:
- involved in deposition of collagen fibrils in the extracellular matrix following processing of procollagen propeptides, dorsoventral patterning through cleavage of chordin, collagen and elastin cross-linking by processing of inactive precursors of lysyl oxidases, proteoglycan maturation and assembly of the dermal-epidermal junction by processing of laminin 5 chains and cleaving the C-propeptide of type VII procollagen; Homo sapiens [Kessler 2004]
- medicine (procollagen C-proteinase inhibition may be a suitable target for the reduction of hypertrophic scarring); Oryctolagus cuniculus [Reid 2006]
- medicine (secreted Frizzled-related protein sFRP2 serves as a direct enhancer of procollagen C proteinase activity of tolloid-like metalloproteinases. The level of fibrosis, in which procollagen processing by tolloid-like proteinases has a rate-limiting role, is markedly reduced in Sfrp2-null mice subjected to myocardial infarction. This reduced level of fibrosis is accompanied by significantly improved cardiac function); Mus musculus [Kobayashi 2009]
- medicine (the serum procollagen C-proteinase enhancer 1 glycopattern is associated with the physiological and pathological states of bone); Homo sapiens [Mesilaty-Gross 2009]

Names used:
- Bone morphogenetic protein-1 is identical with procollagen C-proteinase; Mus musculus [Kessler 1971]
- BMP-1; Homo sapiens, Gallus gallus, Mus musculus, Xenopus laevis [Garrigue-Antar 2001, Hartigan 2003, Hintze 2006, Kessler 2004, Moali 2005, Kronenberg 2009, Bekhouche 2010, Zhu 2009, Lesiak 2009, Vadon-Le Goff 2011, Chaudhuri 2018, Moschcovich 2016]
- BMP1; Homo sapiens, Ovis aries, Mus musculus [Wermter 2007, Ge 2006, Mesilaty-Gross 2009, Canty-Laird 2010, Pollard 2015]
- bone morphogenetic protein 1; Homo sapiens, Gallus gallus, Mus musculus, Ovis aries, Xenopus laevis [Hintze 2006, Kessler 2004, Canty-Laird 2010, Vadon-Le Goff 2011, Chaudhuri 2018, Moschcovich 2016, Pollard 2015]
- bone morphogenetic protein 1/tolloid; Homo sapiens [Moali 2005]
- bone morphogenetic protein-1; Homo sapiens [Garrigue-Antar 2001, Hartigan 2003, Kronenberg 2009, Zhu 2009, Turtle 2012]
- bone morphogenic protein 1; Homo sapiens [Mesilaty-Gross 2009]
- carboxy-terminal procollagen peptidase; Gallus gallus, Mus musculus, Homo sapiens, Xenopus laevis, Strongylocentrotus purpuratus [Kessler 2004]
- carboxyl-procollagen peptidase; Gallus gallus, Mus musculus, Homo sapiens, Xenopus laevis, Strongylocentrotus purpuratus [Kessler 2004]
- dorsal-ventral patterning protein tolloid; Drosophila melanogaster [Chaudhuri 2018]
- mammalian tolloid; Homo sapiens, Mus musculus [Hintze 2006, Kessler 2004]
- mTId; Homo sapiens [Hintze 2006]
- MtlD; Mus musculus, Homo sapiens [Kessler 2004]
- PCP; Homo sapiens, Gallus gallus, Mus musculus, Xenopus laevis, Strongylocentrotus purpuratus [Garrigue-Antar 2001, Hintze 2006, Kessler 2004, Moali 2005, Mesilaty-Gross 2009, Turtle 2012]
- PCP-1; Homo sapiens, Gallus gallus, Mus musculus [Hintze 2006, Kessler 2004, Moali 2005]
- PCP-2; Homo sapiens, Gallus gallus, Mus musculus [Hintze 2006, Kessler 2004]
- procollagen C-peptidase; Gallus gallus, Mus musculus, Homo sapiens, Xenopus laevis, Strongylocentrotus purpuratus [Kessler 2004]
- Procollagen C-proteinase; Homo sapiens, Gallus gallus, Mus musculus, Rattus norvegicus, Xenopus laevis, Strongylocentrotus purpuratus, Oryctolagus cuniculus [Garrigue-Antar 2001, Hartigan 2003, Hintze 2006, Kessler 2004, Moali 2005, Reid 2006, Mesilaty-Gross 2009, Canty-Laird 2012, Turtle 2012]
- suBMP-1; Strongylocentrotus purpuratus [Kessler 2004]
- TId; Homo sapiens [Moali 2005]
- Tld; Gallus gallus, Drosophila melanogaster [Kessler 2004, Chaudhuri 2018]
- tolloid; Gallus gallus, Homo sapiens [Kessler 2004, Moali 2005]
- XBMP1-A; Xenopus laevis [Kessler 2004]
- XBMP1-B; Xenopus laevis [Kessler 2004]

References:
[Hojima 1985] Hojima, Y.; van der Rest, M.; Prockop, P.J. Type I procollagen carboxyl-terminal proteinase from chick embryo tendons. Purification and characterization (1985), J. Biol. Chem., 260, 15996-16003.
[Kessler 1989] Kessler, E.; Adar, R. Type I procollagen C-proteinase from mouse fibroblasts. Purification and demonstration of a 55-kDa enhancer glycoprotein (1989), Eur. J. Biochem., 186, 115-121.
[Kadler 1995] Kadler, K.E.; Watson, R.B. Procollagen C-peptidase: procollagen C-proteinase (1995), Methods Enzymol., 248, 771-781.
[Kessler 1971] Kessler, E.; Takahara, K.; Biniaminov, L.; Brusel, M.; Greenspan, D.S. Bone morphogenic protein-1: the type I procollagen C-proteinase (1971), Science, 271, 360-362.
[Leung 1979] Leung, M.K.K.; Fessler, L.I.; Greenberg, D.B.; Fessler, J.H. Separate amino and carboxyl procollagen peptidases in chick embryo tendon (1979), J. Biol. Chem., 254, 224-232.
[Morris 1979] Morris, N.P.; Fessler, L.I.; Fessler, J.H. Procollagen propeptide release by procollagen peptidases and bacterial collagenase (1979), J. Biol. Chem., 254, 11024-11032.
[Davidson 1979] Davidson, J.M.; Mc Eneany, L.S.G.; Bornstein, P. Procollagen processing. Limited proteolysis of COOH-terminal extension peptides by a cathepsin-like protease secreted by tendon fibroblasts (1979), Eur. J. Biochem., 100, 551-558.
[Njieha 1982] Njieha, F.K.; Morikawa, T.; Tuderman, L.; Prockop, D.J. Partial purification of a procollagen C-proteinase. Inhibition by synthetic peptides and sequential cleavage of type I procollagen (1982), Biochemistry, 21, 757-764.
[Hojima 1994] Hojima, Y.; Behta, B.; Romanic, A.M.; Prockop, D.J. Cadmium ions inhibit procollagen C-proteinase and cupric ions inhibit procollagen N-proteinase (1994), Matrix Biol., 14, 113-120.
[Kessler 1986] Kessler, E.; Adar, R.; Goldberg, B.; Niece, R. Partial purification and characterization of a procollagen C-proteinase from the culture medium of mouse fibroblasts (1986), Coll. Relat. Res., 6, 249-266.
[Garrigue-Antar 2001] Garrigue-Antar, L.; Barker, C.; Kadler, K.E. Identification of amino acid residues in bone morphogenetic protein-1 important for procollagen C-proteinase activity (2001), J. Biol. Chem., 276, 26237-26242.
[Hartigan 2003] Hartigan, N.; Garrigue-Antar, L.; Kadler, K.E. Bone morphogenetic protein-1 (BMP-1). Identification of the minimal domain structure for procollagen C-proteinase activity (2003), J. Biol. Chem., 278, 18045-18049.
[Hintze 2006] Hintze, V.; Hoewel, M.; Wermter, C.; Grosse Berkhoff, E.; Becker-Pauly, C.; Beermann, B.; Yiallouros, I.; Stoecker, W. The interaction of recombinant subdomains of the procollagen C-proteinase with procollagen I provides a quantitative explanation for functional differences between the two splice variants, mammalian tolloid and bone morphogenetic protein 1 (2006), Biochemistry, 45, 6741-6748.
[Kessler 2004] Kessler, E. Procollagen C-endopeptidase (2004), Handbook of Proteolytic Enzymes(Barrett,A. J. ,Rawlings,N. D. ,Woessner,J. F. ,Eds. )Academic Press, 1, 609-617.
[Moali 2005] Moali, C.; Font, B.; Ruggiero, F.; Eichenberger, D.; Rousselle, P.; Francois, V.; Oldberg, A.; Bruckner-Tuderman, L.; Hulmes, D.J. Substrate-specific modulation of a multisubstrate proteinase. C-terminal processing of fibrillar procollagens is the only BMP-1-dependent activity to be enhanced by PCPE-1 (2005), J. Biol. Chem., 280, 24188-24194.
[Wermter 2007] Wermter, C.; Hoewel, M.; Hintze, V.; Bombosch, B.; Aufenvenne, K.; Yiallouros, I.; Stoecker, W. The protease domain of procollagen C-proteinase (BMP1) lacks substrate selectivity, which is conferred by non-proteolytic domains (2007), Biol. Chem., 388, 513-521.
[Ge 2006] Ge, G.; Zhang, Y.; Steiglitz, B.M.; Greenspan, D.S. Mammalian tolloid-like 1 binds procollagen C-proteinase enhancer protein 1 and differs from bone morphogenetic protein 1 in the functional roles of homologous protein domains (2006), J. Biol. Chem., 281, 10786-10798.
[Reid 2006] Reid, R.R.; Mogford, J.E.; Butt, R.; deGiorgio-Miller, A.; Mustoe, T.A. Inhibition of procollagen C-proteinase reduces scar hypertrophy in a rabbit model of cutaneous scarring (2006), Wound Repair Regen., 14, 138-141.
[Kobayashi 2009] Kobayashi, K.; Luo, M.; Zhang, Y.; Wilkes, D.C.; Ge, G.; Grieskamp, T.; Yamada, C.; Liu, T.C.; Huang, G.; Basson, C.T.; Kispert, A.; Greenspan, D.S.; Sato, T.N. Secreted Frizzled-related protein 2 is a procollagen C proteinase enhancer with a role in fibrosis associated with myocardial infarction (2009), Nat. Cell Biol., 11, 46-55.
[Mesilaty-Gross 2009] Mesilaty-Gross, S.; Anikster, Y.; Vilensky, B.; Wolf, I.; Phillip, M.; Gat-Yablonski, G. Different patterns of human serum procollagen C-proteinase enhancer1 (PCPE1) (2009), Clin. Chim. Acta, 403, 76-80.
[Kronenberg 2009] Kronenberg, D.; Vadon-Le Goff, S.; Bourhis, J.M.; Font, B.; Eichenberger, D.; Hulmes, D.J.; Moali, C. Strong cooperativity and loose geometry between CUB domains are the basis for procollagen C-proteinase enhancer activity (2009), J. Biol. Chem., 284, 33437-33446.
[Bekhouche 2010] Bekhouche, M.; Kronenberg, D.; Vadon-Le Goff, S.; Bijakowski, C.; Lim, N.H.; Font, B.; Kessler, E.; Colige, A.; Nagase, H.; Murphy, G.; Hulmes, D.J.; Moali, C. Role of the netrin-like domain of procollagen C-proteinase enhancer-1 in the control of metalloproteinase activity (2010), J. Biol. Chem., 285, 15950-15959.
[Zhu 2009] Zhu, J.; Gardner, J.; Pullinger, C.R.; Kane, J.P.; Thompson, J.F.; Francone, O.L. Regulation of apoAI processing by procollagen C-proteinase enhancer-2 and bone morphogenetic protein-1 (2009), J. Lipid Res., 50, 1330-1339.
[Lesiak 2009] Lesiak, M.; Augusciak-Duma, A.; Szydlo, A.; Sieron, A.L. Blocking angiogenesis with peptides that inhibit the activity of procollagen C-endopeptidase (2009), Pharmacol. Rep., 61, 468-476.
[Canty-Laird 2012] Canty-Laird, E.G.; Lu, Y.; Kadler, K.E. Stepwise proteolytic activation of type I procollagen to collagen within the secretory pathway of tendon fibroblasts in situ (2012), Biochem. J., 441, 707-717.
[Canty-Laird 2010] Canty-Laird, E.; Carre, G.A.; Mandon-Pepin, B.; Kadler, K.E.; Fabre, S. First evidence of bone morphogenetic protein 1 expression and activity in sheep ovarian follicles (2010), Biol. Reprod., 83, 138-146.
[Vadon-Le Goff 2011] Vadon-Le Goff, S.; Kronenberg, D.; Bourhis, J.M.; Bijakowski, C.; Raynal, N.; Ruggiero, F.; Farndale, R.W.; Stoecker, W.; Hulmes, D.J.; Moali, C. Procollagen C-proteinase enhancer stimulates procollagen processing by binding to the C-propeptide region only (2011), J. Biol. Chem., 286, 38932-38938.
[Turtle 2012] Turtle, E.; Chow, N.; Yang, C.; Sosa, S.; Bauer, U.; Brenner, M.; Solow-Cordero, D.; Ho, W.B. Design and synthesis of procollagen C-proteinase inhibitors (2012), Bioorg. Med. Chem. Lett., 22, 7397-7401.
[Chaudhuri 2018] Chaudhuri, A.; Chakraborty, S. Structure-activity relationship of astacin metalloproteases A comparative study using EDTA (2018), Curr. Enzyme Inhib., 14, 131-140 .
[Moschcovich 2016] Moschcovich, L.; Kessler, E. Data comparing the kinetics of procollagen type I processing by bone morphogenetic protein 1 (BMP-1) with and without procollagen C-proteinase enhancer 1 (PCPE-1) (2016), Data Brief, 9, 883-887 .
[Pollard 2015] Pollard, R.D.; Blesso, C.N.; Zabalawi, M.; Fulp, B.; Gerelus, M.; Zhu, X.; Lyons, E.W.; Nuradin, N.; Francone, O.L.; Li, X.A.; Sahoo, D.; Thomas, M.J.; Sorci-Thomas, M.G. Procollagen C-endopeptidase enhancer protein 2 (PCPE2) reduces atherosclerosis in mice by enhancing scavenger receptor class B1 (SR-BI)-mediated high-density lipoprotein (HDL)-cholesteryl ester uptake (2015), J. Biol. Chem., 290, 15496-15511 .